Acetylgalactosamine
Bos taurus, Comparative Toxicogenomics Database, MeSH D000116

Interactions in context:
- GUSB protein results in increased hydrolysis of Acetylgalactosamine (PMID 14701853)
